prkcaa (ZFIN:ZDB-GENE-050208-100)
GO-CAM causal activity model. Organism: Danio rerio.

Annotated activities:
- prkcaa acts causally upstream of or within blood coagulation [mutant phenotype: PMID 21951302]